Pathway figure: Exogenous Application of Low-Concentration Sugar Enhances Brassinosteroid Signaling for Skotomorphogenesis by Promoting BIN2 Degradation
Paper: Exogenous Application of Low-Concentration Sugar Enhances Brassinosteroid Signaling for Skotomorphogenesis by Promoting BIN2 Degradation. Huachun Sheng, et al. Int J Mol Sci. 2021 Dec;22(24):13588. PMC8706690, F7
Text mining of the figure suggests these Homo sapiens genes: BAK1, BIN2

Caption: A model for sucrose-promoted skotomorphogenesis in the dark. The model illustrates the mechanisms whereby exogenously supplied sugar enhances brassinosteroid (BR) biosynthesis [], the interaction between BRI1 and BAK1 [], and the activation of the TOR-S6K2 pathway, resulting in the inhibition of GSK3 kinases and the enhancement of BIN2 degradation. Inactivation of BIN2 and its homologs leads to the accumulation of BZR1/2 for transcriptional regulation (including the upregulated expression of CESA genes []) and the enhancement of CESA complex activity [] for cellulose synthesis, which may synergistically promote skotomorphogenesis in the dark.
